Anaplerotic Reactions in Escherichia coli
Subsystem of Feist2007_EcMetabol_flux2 (BioModels MODEL3023641273), a genome-scale metabolic model of Escherichia coli. It holds 8 reactions and 10 genes.

reaction | equation | compartment | EC | gene rule | PMID
Isocitrate lyase | Isocitrate => Glyoxylate + Succinate | cytosol | 4.1.3.1 | aceA | - Closed in the default model.
malate synthase | Acetyl CoA + Glyoxylate + H2O => CoA + H + L Malate | cytosol | 4.1.3.2 | aceB or glcB | - Closed in the default model.
malic enzyme NAD | L Malate + NAD+ => CO2 + Nicotinamide adenine dinucleotide reduced + Pyruvate | cytosol | 1.1.1.38 | maeA | -
malic enzyme NADP | L Malate + NADP+ => CO2 + Nicotinamide adenine dinucleotide phosphate reduced + Pyruvate | cytosol | 1.1.1.40 | maeB | -
inorganic diphosphatase | H2O + Diphosphate => H + 2 Phosphate | cytosol | 3.6.1.1 | ppa or ppx or umpG | -
inorganic triphosphatase | H2O + Inorganic triphosphate => H + Phosphate + Diphosphate | cytosol | 3.6.1.1 | umpG or ppx | -
phosphoenolpyruvate carboxylase | CO2 + H2O + Phosphoenolpyruvate => H + Oxaloacetate + Phosphate | cytosol | 4.1.1.31 | ppc | -
phosphoenolpyruvate carboxykinase | ATP + Oxaloacetate => ADP + CO2 + Phosphoenolpyruvate | cytosol | 4.1.1.49 | pck | -

Genes: aceA, aceB, glcB, maeA, maeB, ppa, ppx, umpG, ppc, pck